L-1-PHOSPHATIDYL-SERINE (cpd27342) in ModelSEED biochemistry

formula C8H11NO10PR2, charge -1; SMILES *C(=O)OC[C@H](COP(=O)([O-])OC[C@H]([NH3+])C(=O)[O-])OC(*)=O

Synonyms: 1,2-diacyl-sn-glycero-3-phospho-L-serine; 1,2-diacyl-sn-glycero-3-phospho-L-serine(1-); 1,2-diacyl-sn-glycero-3-phosphoserine; 1,2-diacyl-sn-glycero-3-phosphoserine(1-); 3-L-phosphatidyl-L-serine; 3-sn-phosphatidyl-L-serine anion; O-({[(2R)-2,3-bis(alkanoyloxy)propyl]oxy}phosphinato)-L-serine; a 1,2-diacyl-sn-glycero-3-phospho-L-serine

MetaCyc L-1-PHOSPHATIDYL-SERINE; ChEBI 57262

Formed in:
- L-Serine + CDPDIACYLGLYCEROL <=> CMP + H+ + L-1-PHOSPHATIDYL-SERINE (rxn20569, EC 2.7.8.8)
- L-Serine + Lecithin <=> Choline + L-1-PHOSPHATIDYL-SERINE (rxn20991, EC 2.7.8.-)
- L-Serine + L-1-PHOSPHATIDYL-ETHANOLAMINE <=> Aminoethanol + L-1-PHOSPHATIDYL-SERINE (rxn23676, EC 2.7.8.29)
- L-Serine + a CDP-1,2-diacyl-sn-glycerol <=> CMP + H+ + L-1-PHOSPHATIDYL-SERINE (rxn49107)
- L-Serine + a 1,2-diacyl-sn-glycero-3-phosphoethanolamine <=> Aminoethanol + L-1-PHOSPHATIDYL-SERINE (rxn49799)
- an acyl-CoA + a 1-acyl-sn-glycero-3-phospho-L-serine <=> CoA + L-1-PHOSPHATIDYL-SERINE (rxn50151)
- H2O [inside] + ATP [inside] + L-1-PHOSPHATIDYL-SERINE [outside] => ADP [inside] + Phosphate [inside] + H+ [inside] + L-1-PHOSPHATIDYL-SERINE [inside] (rxn50834)
- L-1-PHOSPHATIDYL-SERINE [inside] <=> L-1-PHOSPHATIDYL-SERINE [outside] (rxn50850)
- L-Serine + a 1,2-diacyl-sn-glycero-3-phosphocholine <=> Choline + L-1-PHOSPHATIDYL-SERINE (rxn52020)
- H2O + [protein]-C-terminal L-amino acid-glycyl-phosphatidylserine <=> L-1-PHOSPHATIDYL-SERINE + [protein]-C-terminal L-amino acid-glycine (rxn56349)
Consumed in:
- H+ + L-1-PHOSPHATIDYL-SERINE <=> CO2 + L-1-PHOSPHATIDYL-ETHANOLAMINE (rxn20567, EC 4.1.1.65)
- H+ + L-1-PHOSPHATIDYL-SERINE <=> CO2 + a 1,2-diacyl-sn-glycero-3-phosphoethanolamine (rxn49373)
- 2 H2O + L-1-PHOSPHATIDYL-SERINE <=> Glycerophosphoserine + 2 a carboxylate (rxn50123)
- H2O + L-1-PHOSPHATIDYL-SERINE <=> Carboxylic acid + a 2-acyl-sn-glycero-3-phospho-L-serine (rxn51505)
- H2O + L-1-PHOSPHATIDYL-SERINE <=> Carboxylic acid + a 1-acyl-sn-glycero-3-phospho-L-serine (rxn51958)
- H2O + L-1-PHOSPHATIDYL-SERINE <=> Fatty-Acids + a 2-acyl-sn-glycero-3-phospho-L-serine (rxn58804)
- H2O + L-1-PHOSPHATIDYL-SERINE <=> Fatty-Acids + a 1-acyl-sn-glycero-3-phospho-L-serine (rxn59851)